Reaction: phenylacetyl-CoA (MNXM1104563) + CO2 (MNXM13) + 2 Ferredoxin (reduced) 2[4Fe-4S] (MNXM96998) = CoA (MNXM727276) + 3-phenylpyruvate (MNXM730221) + 2 Ferredoxin (oxidized) 2[4Fe-4S] (MNXM96997)
Not balanced or not checked.
Compounds:
- phenylacetyl-CoA (MNXM1104563; chebi:57390), C29H38N7O17P3S, charge -4, SMILES CC(C)(COP(=O)([O-])OP(=O)([O-])OC[C@H]1O[C@@H](N2C=NC3=C2N=CN=C3N)[C@H](O)[C@@H]1OP(=O)([O-])[O-])[C@@H](O)C(=O)NCCC(=O)NCCSC(=O)CC1=CC=CC=C1
- CO2 (MNXM13; chebi:16526), CO2, charge 0, SMILES O=C=O
- Ferredoxin (reduced) 2[4Fe-4S] (MNXM96998; biggM:fdred)
- CoA (MNXM727276; chebi:57287), C21H32N7O16P3S, charge -4, SMILES CC(C)(COP(=O)([O-])OP(=O)([O-])OC[C@H]1O[C@@H](N2C=NC3=C2N=CN=C3N)[C@H](O)[C@@H]1OP(=O)([O-])[O-])[C@@H](O)C(=O)NCCC(=O)NCCS
- 3-phenylpyruvate (MNXM730221; chebi:18005), C9H7O3, charge -1, SMILES O=C([O-])C(=O)CC1=CC=CC=C1
- Ferredoxin (oxidized) 2[4Fe-4S] (MNXM96997; biggM:fdox)

The same reaction in each source database:
- BiGG: CO2 CO2 + H+ + Phenylacetyl-CoA + 2 Ferredoxin (reduced) 2[4Fe-4S] = Coenzyme A + Phenylpyruvate + 2 Ferredoxin (oxidized) 2[4Fe-4S]
- ModelSEED: CoA + Phenylpyruvate + 2 ferredoxin (oxidized) 2[4Fe-4S] = CO2 + H+ + Phenylacetyl-CoA + 2 ferredoxin (reduced) 2[4Fe-4S]

Names: indolepyruvate ferredoxin oxidoreductase (phenylpyvurate); IOR2

Source identifiers: BiGG IOR2, ModelSEED rxn10562
MetaNetX MNXR189590
